Non enzymatic and Sulfur metabolism in Kluyveromyces lactis NRRL Y-1140
Subsystem of OptFlux repository model iOD907, a genome-scale metabolic model of Kluyveromyces lactis NRRL Y-1140. It holds 1 reaction.

reaction | equation | compartment | EC | gene rule | PMID
R00864 C3 (Sulfite+Sulfur<=>Thiosulfate+H+) | C00087 Sulfur S + C00094 Sulfite ⇌ C00320 Thiosulfate + C00080 H+ | cytoplasmic | - | - | -